L-isoleucine biosynthesis in Pseudomonas aeruginosa (strain ATCC 15692 / DSM 22644 / CIP 104116 / JCM 14847 / LMG 12228 / 1C / PRS 101 / PAO1)

Class: Amino-acid biosynthesis

Sub-pathway: L-isoleucine from 2-oxobutanoate
Step 2 of 4: Ketol-acid reductoisomerase (NADP(+)), gene ilvC (PA4694), UniProt Q9HVA2, EC 1.1.1.86
  (2R)-2,3-dihydroxy-3-methylbutanoate + NADP(+) = (2S)-2-acetolactate + NADPH + H(+) [RHEA:22068]
  (2R,3R)-2,3-dihydroxy-3-methylpentanoate + NADP(+) = (S)-2-ethyl-2-hydroxy-3-oxobutanoate + NADPH + H(+) [RHEA:13493]
  Cofactors: Mg(2+)
  Function: Involved in the biosynthesis of branched-chain amino acids (BCAA). Catalyzes an alkyl-migration followed by a ketol-acid reduction of (S)-2-acetolactate (S2AL) to yield (R)-2,3-dihydroxy-isovalerate. In the isomerase reaction, S2AL is rearranged via a Mg-dependent methyl migration to produce 3-hydroxy-3-methyl-2-ketobutyrate (HMKB). In the reductase reaction, this 2-ketoacid undergoes a metal-dependent reduction by NADPH to yield (R)-2,3-dihydroxy-isovalerate.
  Evidence for the pathway: by sequence model
Step 3 of 4: Dihydroxy-acid dehydratase, gene ilvD (PA0353), UniProt Q9I6E0, EC 4.2.1.9
  (2R)-2,3-dihydroxy-3-methylbutanoate => 3-methyl-2-oxobutanoate + H2O [RHEA:24809]
  (2R,3R)-2,3-dihydroxy-3-methylpentanoate => (S)-3-methyl-2-oxopentanoate + H2O [RHEA:27694]
  Cofactors: [2Fe-2S] cluster, Mg(2+)
  Evidence for the pathway: by sequence model
Step 4 of 4: Branched-chain-amino-acid aminotransferase, gene ilvE (PA5013), UniProt O86428, EC 2.6.1.42
  L-leucine + 2-oxoglutarate = 4-methyl-2-oxopentanoate + L-glutamate [RHEA:18321]
  L-isoleucine + 2-oxoglutarate = (S)-3-methyl-2-oxopentanoate + L-glutamate [RHEA:24801]
  L-valine + 2-oxoglutarate = 3-methyl-2-oxobutanoate + L-glutamate [RHEA:24813]
  Cofactors: pyridoxal 5'-phosphate
  Function: Acts on leucine, isoleucine and valine.
